GPBAR1: pathway-derived functional interactions
Reactome functional interaction network. Organism: Homo sapiens.

GPBAR1 is acted on by [catalysis, same complex, shared input] GNAS, GNB1, GNG2.
GPBAR1 is acted on by [catalysis, shared input] ADORA2B.